PCDH11Y (Homo sapiens): relations recorded in Comparative Toxicogenomics Database
Pathway Commons computed the links between genes from records about chemicals. Many just mean that two genes share a chemical or a treatment in the cited papers.

PCDH11Y has its expression controlled by NOG [PMID 27188386].
PCDH11Y is affected by CGP 52608 [PMID 28238834]; S-(1,2-dichlorovinyl)-L-cysteine [PMID 35811015]; aflatoxin B1 [PMID 27153756]; belinostat [PMID 27188386]; benzo[a]pyrene [PMID 22316170, 27901495]; butanal [PMID 26079696]; dorsomorphin [PMID 27188386]; lipopolysaccharide [PMID 35811015]; paracetamol [PMID 26690555]; rotenone [PMID 29955902]; trichostatin A [PMID 24935251]; valproic acid [PMID 24935251, 28001369, 29154799].
PCDH11Y is in a complex with RORA.